KRT13: pathway-derived functional interactions
Reactome functional interaction network. Organism: Homo sapiens.

KRT13 is functionally linked, without direction, to [same complex, shared input] KRT1, KRT2, KRT3, KRT4, KRT5, KRT6A, KRT6B, KRT6C, KRT7, KRT71, KRT72, KRT73, KRT74, KRT75, KRT76, KRT77, KRT78, KRT79, KRT8, KRT80, KRT81, KRT82, KRT83, KRT84, KRT85, KRT86.